Candidate Homo sapiens genes, from OCR of the figure and alias matching: IRS1, PDK1, PTEN, MTOR, EIF4E

Caption: Effects of resveratrol on protein phosphorylation in the insulin signaling pathway and the mTOR pathway of obese mice.
Paper: Effects of resveratrol on the insulin signaling pathway of obese mice. Hyun Ju Hong, et al. J Vet Sci. 2014 Jun;15(2):179-185. PMC4087218, F4
Pathway figure: Resveratrol on protein phosphorylation in the insulin signaling pathway and the mTOR pathway of obese mice
